Reaction: Diacylglycerol(plasmodium,C18:1,C18:1) + phosphoethanolamine = Phosphatidyl ethanolamine(plasmodium,C18:1,C18:1) + H2O
Not balanced or not checked.
Compounds:
- Diacylglycerol(plasmodium,C18:1,C18:1) (MNXM1092775; biggM:dag_pf_18_1_18_1)
- phosphoethanolamine (MNXM187; chebi:58190), C2H7NO4P, charge -1, SMILES [NH3+]CCOP(=O)([O-])[O-]
- Phosphatidyl ethanolamine(plasmodium,C18:1,C18:1) (MNXM1093925; biggM:pe_pf_18_1_18_1)
- H2O (WATER; mnx:WATER), H2O, charge 0, SMILES [H]O[H]

The same reaction in each source database:
- BiGG: H+ + Ethanolamine phosphate C2H7NO4P + Diacylglycerol(plasmodium,C18:1,C18:1) = H2O H2O + Phosphatidyl ethanolamine(plasmodium,C18:1,C18:1)

Names: Phosphatidyl ethanolamine phospholipaseC(C18:1,C18:1)

Source identifiers: BiGG PEPLC_18_1_18_1
MetaNetX MNXR160525
